Organism: Vibrio shilonii AK1
Source: RegPrecise 3
Regulator type: Transcription factor
Regulation mode: repressor
Size: 5 genes in 2 operons
Method: comparative genomics reconstruction; positions are relative to the first gene's start codon

Regulated operons:
Operon bioB-bioF-bioC-bioD
  Site: GTGTAAACT-(15)-TGTTGACAG at -91 (score 7.2)
  bioB (VSAK1_00085): Biotin synthase (EC 2.8.1.6)
  bioF (VSAK1_00090): 8-amino-7-oxononanoate synthase (EC 2.3.1.47)
  bioC (VSAK1_00095): Biotin synthesis protein bioC
  bioD (VSAK1_00100): Dethiobiotin synthetase (EC 6.3.3.3)
Operon bioA
  Site: CTGTCAACA-(15)-AGTTTACAC at -62 (score 7.2)
  bioA (VSAK1_00080): Adenosylmethionine-8-amino-7-oxononanoate aminotransferase (EC 2.6.1.62)

Regulon: BirA regulon
Biological process: Biotin biosynthesis
Effector: Biotin
Regulator family: BirA
Regulator locus tag: VSAK1_12542
Regulog: BirA - Vibrionales
